2-Acetamido-5-oxopentanoate (cpd00918) in ModelSEED biochemistry

formula C7H10NO4, charge -1, mass 172.0; SMILES CC(=O)N[C@@H](CCC=O)C(=O)[O-]; InChIKey BCPSFKBPHHBDAI-LURJTMIESA-M

Synonyms: (2S)-2-acetamido-5-oxopentanoate; 2-acetamido-5-oxovalerate; N-acetyl-L-glutamate 5-semialdehyde; N-acetyl-L-glutamate semialdehyde; N-acetyl-L-glutamate-5-semialdehyde; N-acetylglutamate semialdehyde; N-Acetyl-L-glutamate 5-semialdehyde; N-acetylglutamate gamma-semialdehyde

KEGG C01250; MetaCyc CPD-469; ChEBI 29123; BiGG acg5sa

Formed in:
- 2-Oxoglutarate + N-Acetylornithine <=> L-Glutamate + 2-Acetamido-5-oxopentanoate (rxn01637, EC 2.6.1.11)
- NADPH + N-acetyl-L-gamma-glutamyl-phosphate <=> NADP + Phosphate + 2-Acetamido-5-oxopentanoate (rxn12857)
- 2-Acetamido-5-oxopentanoate [inside] <=> 2-Acetamido-5-oxopentanoate [outside] (rxn32284)
- Acetyl-CoA + L-Glutamate5-semialdehyde <=> CoA + H+ + 2-Acetamido-5-oxopentanoate (rxn40715, EC 2.3.1.271)
Consumed in:
- NADP + Phosphate + 2-Acetamido-5-oxopentanoate <=> NADPH + H+ + n-acetylglutamyl-phosphate (rxn02465, EC 1.2.1.38)
- H2O + 2-Acetamido-5-oxopentanoate <=> Acetate + L-Glutamate5-semialdehyde (rxn08968)